Pathway figure: Clinical and Mechanistic Characteristics of Current JAK Inhibitors in IBD
Paper: Clinical and Mechanistic Characteristics of Current JAK Inhibitors in IBD. Elleni J Pippis, et al. Inflamm Bowel Dis. 2021 Oct;27(10):1674-1683. PMC8522789, F1
Text mining of the figure suggests these Homo sapiens genes: IL2, IL21, IMPACT, IL6, IL5, TYK2, JAK2, IL10, JAK1, AN

Caption: Figure shows the interaction between different cytokines and JAK pairings and resultant physiologic effects in both healthy and disease states. Normal cytokine signaling through JAK pairs is essential for bodily functions such as providing immunity against pathogens and hematopoiesis. In inflammatory bowel disease, an exaggerated immune response leads to excessive signaling through the JAK-STAT pathway, resulting in overexpression of proinflammatory cytokines and a cycle of chronic, relapsing gastrointestinal inflammation and potential damage.
